PP4 (protein phosphatase 4)
Signalling relations curated in SPIKE. Organism: Homo sapiens.
composed of PP4c (catalytic) PP4R1 (regulatory). 

- Complex with members: PPP4C, PPP4R1
- Downstream: PP4 inhibits (-) H2AX by dephosphorylation [Nakada 2008, PMID 18758438]
- Downstream: PP4 inhibits (-) HDAC3 by dephosphorylation [Zhang 2005, PMID 15805470]